Reaction: 2 reduced [flavodoxin] (MNXM1090175) + a C2-C8-saturated long-chain fatty acyl-[ACP] (MNXM1090638) + 3 O2 (MNXM735438) = 2 oxidized [flavodoxin] (MNXM1090176) + 6-carboxyhexanoyl-[ACP] (MNXM1091351) + a fatty aldehyde (MNXM53135) + 3 H2O (WATER)
Not balanced or not checked.
Compounds:
- reduced [flavodoxin] (MNXM1090175; rheaG:10622)
- a C2-C8-saturated long-chain fatty acyl-[ACP] (MNXM1090638; rheaG:13382)
- O2 (MNXM735438; chebi:15379), O2, charge 0, SMILES O=O
- oxidized [flavodoxin] (MNXM1090176; rheaG:10623)
- 6-carboxyhexanoyl-[ACP] (MNXM1091351; rheaG:9955)
- a fatty aldehyde (MNXM53135; chebi:35746), CHO*, charge 0, SMILES [*]C=O
- H2O (WATER; mnx:WATER), H2O, charge 0, SMILES [H]O[H]

The same reaction in each source database:
- Rhea: a C2-C8-saturated long-chain fatty acyl-[ACP] + 2 reduced [flavodoxin] + 3 O2 = 6-carboxyhexanoyl-[ACP] + a fatty aldehyde + 2 oxidized [flavodoxin] + 3 H2O + 3 H(+)

Names: pimeloyl-[acyl-carrier protein] synthase
EC numbers: 1.14.14.46 (pimeloyl-[acyl-carrier protein] synthase)
Source identifiers: Rhea 52852
MetaNetX MNXR169938
